MNXR157285: FAD 10

Reaction: 1-decanoyl-CoA (MNXM1092837) + FAD (MNXM1364149) + CoA (MNXM727276) + NAD(+) (MNXM8) = octanoyl-CoA (MNXM1093479) + NADH (MNXM10) + acetyl-CoA (MNXM1104266) + FADH2 (MNXM1105762)
Not balanced or not checked.
Compounds:
- 1-decanoyl-CoA (MNXM1092837; biggM:decoa)
- FAD (MNXM1364149; chebi:57692), C27H33N9O15P2, charge 0, SMILES CC1=CC2=C(C=C1C)N(C[C@H](O)[C@H](O)[C@H](O)COP(=O)(O)OP(=O)(O)OC[C@H]1O[C@@H](N3C=NC4=C3N=CN=C4N)[C@H](O)[C@@H]1O)C1=NC(=O)NC(=O)C1=N2
- CoA (MNXM727276; chebi:57287), C21H32N7O16P3S, charge -4, SMILES CC(C)(COP(=O)([O-])OP(=O)([O-])OC[C@H]1O[C@@H](N2C=NC3=C2N=CN=C3N)[C@H](O)[C@@H]1OP(=O)([O-])[O-])[C@@H](O)C(=O)NCCC(=O)NCCS
- NAD(+) (MNXM8; chebi:57540), C21H26N7O14P2, charge -1, SMILES NC(=O)C1=CC=C[N+]([C@@H]2O[C@H](COP(=O)([O-])OP(=O)([O-])OC[C@H]3O[C@@H](N4C=NC5=C4N=CN=C5N)[C@H](O)[C@@H]3O)[C@@H](O)[C@H]2O)=C1
- octanoyl-CoA (MNXM1093479; chebi:57386), C29H46N7O17P3S, charge -4, SMILES CCCCCCCC(=O)SCCNC(=O)CCNC(=O)[C@H](O)C(C)(C)COP(=O)([O-])OP(=O)([O-])OC[C@H]1O[C@@H](N2C=NC3=C2N=CN=C3N)[C@H](O)[C@@H]1OP(=O)([O-])[O-]
- NADH (MNXM10; chebi:57945), C21H27N7O14P2, charge -2, SMILES NC(=O)C1=CN([C@@H]2O[C@H](COP(=O)([O-])OP(=O)([O-])OC[C@H]3O[C@@H](N4C=NC5=C4N=CN=C5N)[C@H](O)[C@@H]3O)[C@@H](O)[C@H]2O)C=CC1
- acetyl-CoA (MNXM1104266; chebi:57288), C23H34N7O17P3S, charge -4, SMILES CC(=O)SCCNC(=O)CCNC(=O)[C@H](O)C(C)(C)COP(=O)([O-])OP(=O)([O-])OC[C@H]1O[C@@H](N2C=NC3=C2N=CN=C3N)[C@H](O)[C@@H]1OP(=O)([O-])[O-]
- FADH2 (MNXM1105762; chebi:58307), C27H33N9O15P2, charge -2, SMILES CC1=CC2=C(C=C1C)N(C[C@H](O)[C@H](O)[C@H](O)COP(=O)([O-])OP(=O)([O-])OC[C@H]1O[C@@H](N3C=NC4=C3N=CN=C4N)[C@H](O)[C@@H]1O)C1=C(N2)C(=O)NC(=O)N1

The same reaction in each source database:
- BiGG FAD_10 (FAD 10): Acetyl-CoA + Flavin adenine dinucleotide reduced + Nicotinamide adenine dinucleotide - reduced + Octanoyl-CoA (n-C8:0CoA) = Coenzyme A + Flavin adenine dinucleotide oxidized + Nicotinamide adenine dinucleotide + 1-decanoyl-CoA
